LSP1P4 (Homo sapiens): relations recorded in Comparative Toxicogenomics Database

LSP1P4 is affected by Lactic Acid [PMID 30851411]; N,N-diethyl-m-toluamide [PMID 28991164]; aflatoxin B1 [PMID 30157460]; aristolochic acid A [PMID 33212167]; benzo[a]pyrene [PMID 27901495]; bisphenol A [PMID 33670352]; fipronil [PMID 28991164].